Exchange and demand reactions in an organism that the file does not name
Subsystem of OptFlux repository model iCyh755, a genome-scale metabolic model of an organism that the file does not name. It holds 56 reactions.

Boundary reactions, extracellular, both ways: CO2; H+; H2O; H2CO3; Mg; NH3; Photosystem 1 photon; Photosystem 2 photon; Phosphate; Sulfate; Na+; Nitrate; Ca2+; Co2+; Cu2+; Fe2+; fe3; K+; Mn2+; Molybdate; Ni2+; Zn2+.

Boundary reactions, extracellular, leaves the system: CO; O2; D-Glucose; Formate; N-Acetyl-D-mannosamine; D-Alanine; S-Adenosyl-L-methionine; Arsenite; L-Asparagine; L-Aspartate; Ethanol; Galactose; D-Glutamate; Glycine; Glycerol; Glycolate; H2; H2S; L-Isoleucine; L-Alanine; L-Glutamate; L-Glutamine; L-Leucine; L-Proline; D-Lactate; L-Lactate; D-Methionine; L-Methionine; N2; Nitrite; L-Valine; tungstate; Thyminose.

Boundary reactions, cytosol, leaves the system: Glycogen.